A proposed scheme of the metabolic pathway of lactate and acetate transformation to butyrate and other products by C
Cell factories converting lactate and acetate to butyrate: Clostridium butyricum and microbial communities from dark fermentation bioreactors. Anna Detman, et al. Microb Cell Fact. 2019;18:36. PMC6373154, F5

A proposed scheme of the metabolic pathway of lactate and acetate transformation to butyrate and other products by C. butyricum based on carbon balance presented by the Eq. . The millimoles of carbon were converted to molecules of acetate, lactate, butyrate, ethanol, and the obtained values were multiplied by 100. The scheme presents the results of this study in relation to the pathway of lactate and acetate conversion to butyrate in Firmicutes [, , ] as well as current knowledge on anaerobic lactate oxidation and butyryl-CoA formation including flavin-based electron bifurcation [–]
